O-antigen biosynthetic gene cluster from Burkholderia pseudomallei 1026b (MIBiG BGC0000782)

Organism: Burkholderia pseudomallei 1026b (NCBI taxon 884204)
Biosynthetic class: saccharide
Locus: AF064070.1
Annotation: completeness unknown, quality questionable.

Compounds
- O-antigen

Genes, in cluster order
- pyrC (AAD05451.1; 231 aa, + strand): putative dihydroorotase
- plsC (AAD05452.1; 289 aa, + strand): putative 1-acyl-sn-glycerol-3-phosphate acyltransferase. predicted role: biosynthetic, additional
- apaH (AAD05453.1; 282 aa, - strand): putative diadenosine tetraphosphatase
- rmlB (AAD05454.1; 353 aa, + strand): putative dTDP-D-glucose 4,6-dehydratase. predicted role: biosynthetic, additional; domain order NAD_binding_4
- rmlA (AAD05455.1; 297 aa, + strand): putative glucose-1-phosphate thymidyltransferase. predicted role: biosynthetic, additional; domains NTP_transf_3
- rmlC (AAD05456.1; 183 aa, + strand): putative dTDP-4-keto-6-deoxy-D-glucose 3,5-epimerase. predicted role: biosynthetic, additional; domains dTDP_sugar_isom
- rmlD (AAD05457.1; 298 aa, + strand): putative dTDP-4-keto-L-rhamnose reductase. predicted role: biosynthetic, additional; domain order NAD_binding_4
- wzm (AAD05458.1; 277 aa, + strand): putative ABC-2 transporter integral membrane component
- wzt (AAD05459.1; 469 aa, + strand): putative ABC-2 transporter hydrophilic component. predicted role: transport
- wbiA (AAD05460.1; 412 aa, + strand): putative O-antigen acetylase. predicted role: biosynthetic, additional
- wbiB (AAD05461.1; 363 aa, + strand): putative epimerase/dehydratase WbiB. predicted role: biosynthetic, additional; domain order NAD_binding_4
- wbiC (AAD05462.1; 307 aa, + strand): putative glycosyl transferase WbiC. predicted role: biosynthetic, additional; domains Glycos_transf_2
- wbiD (AAD05463.1; 574 aa, + strand): putative O-antigen methyl transferase. predicted role: biosynthetic, additional; domains Glycos_transf_2
- wbiE (AAD05464.1; 613 aa, + strand): putative glycosyl transferase WbiE. predicted role: biosynthetic, additional; domains Glycos_transf_2
- wbiF (AAD05465.1; 276 aa, + strand): putative glycosyl transferase WbiF. predicted role: biosynthetic, additional; domains Glycos_transf_2
- wbiG (AAD05466.1; 321 aa, + strand): putative epimerase/dehydratase WbiG. predicted role: biosynthetic, additional; domain order NAD_binding_4
- wbiH (AAD05467.1; 336 aa, + strand): putative undecaprenyl phosphate N-acetylglucosaminyltransferase WbiH. predicted role: biosynthetic, additional; domains Glycos_transf_4
- wbiI (AAD05468.1; 637 aa, + strand): putative epimerase/dehydratase WbiI. predicted role: biosynthetic, additional; domain order NAD_binding_4
- AAD05469.1 (368 aa, - strand): putative undecaprenyl phosphate N-acetylglucosaminyltransferase. predicted role: biosynthetic, additional; domains Glycos_transf_4
- AAD05470.1 (340 aa, - strand): putative UDP-glucose 4-epimerase. predicted role: biosynthetic, additional; domain order NAD_binding_4
- AAD05471.1 (113 aa, - strand): putative galactosyl transferase. predicted role: biosynthetic, additional; domains Glycos_transf_1

References: PMID 9988483